RHEA:20816: 3alpha-hydroxyglycyrrhetinate dehydrogenase

Enzyme classification: EC 1.1.1.230, 3alpha-hydroxyglycyrrhetinate dehydrogenase
Equation: 3alpha-hydroxyglycyrrhetinate + NADP(+) = 3-oxoglycyrrhetinate + NADPH + H(+)
Left side:
- 3alpha-hydroxyglycyrrhetinate [3α-hydroxyglycyrrhetinate]: CHEBI:57729; formula C30H45O4, charge -1; SMILES CC1(C)[C@H](O)CC[C@]2(C)[C@H]3C(=O)C=C4[C@@H]5C[C@@](C)(C(=O)[O-])CC[C@]5(C)CC[C@@]4(C)[C@]3(C)CC[C@@H]12
- NADP(+) [NADP(3−)]: CHEBI:58349; formula C21H25N7O17P3, charge -3; SMILES NC(=O)c1ccc[n+]([C@@H]2O[C@H](COP(=O)([O-])OP(=O)([O-])OC[C@H]3O[C@@H](n4cnc5c(N)ncnc54)[C@H](OP(=O)([O-])[O-])[C@@H]3O)[C@@H](O)[C@H]2O)c1
Right side:
- 3-oxoglycyrrhetinate: CHEBI:57760; formula C30H43O4, charge -1; SMILES CC1(C)C(=O)CC[C@]2(C)[C@H]3C(=O)C=C4[C@@H]5C[C@@](C)(C(=O)[O-])CC[C@]5(C)CC[C@@]4(C)[C@]3(C)CC[C@@H]12
- NADPH [NADPH(4−)]: CHEBI:57783; formula C21H26N7O17P3, charge -4; SMILES NC(=O)C1=CN([C@@H]2O[C@H](COP(=O)([O-])OP(=O)([O-])OC[C@H]3O[C@@H](n4cnc5c(N)ncnc54)[C@H](OP(=O)([O-])[O-])[C@@H]3O)[C@@H](O)[C@H]2O)C=CC1
- H(+) [hydron]: CHEBI:15378; formula H, charge 1; SMILES [H+]
Reaction SMILES (left to right): [H][C@]12C(=O)C=C3[C@]4([H])C[C@@](C)(C(=O)[O-])CC[C@]4(C)CC[C@@]3(C)[C@]1(C)CC[C@@]1([H])C(C)(C)[C@H](O)CC[C@]21C.NC(=O)C1=CC=C[N+]([C@@H]2O[C@H](COP(=O)([O-])OP(=O)([O-])OC[C@H]3O[C@@H](N4C=NC5=C4N=CN=C5N)[C@H](OP(=O)([O-])[O-])[C@@H]3O)[C@@H](O)[C@H]2O)=C1>>[H][C@]12C(=O)C=C3[C@]4([H])C[C@@](C)(C(=O)[O-])CC[C@]4(C)CC[C@@]3(C)[C@]1(C)CC[C@@]1([H])C(C)(C)C(=O)CC[C@]21C.NC(=O)C1=CN([C@@H]2O[C@H](COP(=O)([O-])OP(=O)([O-])OC[C@H]3O[C@@H](N4C=NC5=C4N=CN=C5N)[C@H](OP(=O)([O-])[O-])[C@@H]3O)[C@@H](O)[C@H]2O)C=CC1.[H+]
Status: approved, chemically balanced.
Gene Ontology function: GO:0047032 3-alpha-hydroxyglycyrrhetinate dehydrogenase activity
Cross-references: MetaCyc 1.1.1.230-RXN; KEGG R04099

Literature: PMID:3164718
